Tuba1c (MGI:MGI:1095409)
Organism: Mus musculus
Type: Gene Ontology causal activity model

Other statements:
- Tuba1c (located in cytoplasmic microtubule) [direct assay: PMID 19103752]